# molybdopterin synthase sulfurtransferase
KEGG ortholog K21028
Symbol: ynjE
EC: 2.8.1.11

[Reactions catalysed]
- [Enzyme]-S-sulfanylcysteine + Adenylyl-[sulfur-carrier protein] + Reduced acceptor <=> AMP + Thiocarboxy-[sulfur-carrier protein] + [Enzyme]-cysteine + Acceptor (R07461)

[Pathways]
- Sulfur relay system (map04122)

[Functional classification]
- Enzymes > 2. Transferases > 2.8  Transferring sulfur-containing groups > 2.8.1  Sulfurtransferases > 2.8.1.11  molybdopterin synthase sulfurtransferase

[Genes in model organisms]
- Escherichia coli K-12 MG1655: ynjE

[Cross-references]
- COG: COG2897 COG0607
- GO: 0061604

[References]
- Hanzelmann P et al. Crystal structure of YnjE from Escherichia coli, a sulfurtransferase with three rhodanese domains. Protein Sci 18:2480-91 (2009) doi:10.1002/pro.260
- Dahl JU et al. The identification of a novel protein involved in molybdenum cofactor biosynthesis in Escherichia coli. J Biol Chem 286:35801-12 (2011) doi:10.1074/jbc.M111.282368
